A biochemical reaction

[Equation]
D-Mannitol 1-phosphate + NADP+ <=> D-Mannose 6-phosphate + NADPH + H+

[Compounds]
NADPH (C00005, C21H30N7O17P3)
NADP+ (C00006, C21H29N7O17P3)
H+ (C00080, H)
D-Mannose 6-phosphate (C00275, C6H13O9P)
D-Mannitol 1-phosphate (C00644, C6H15O9P)

[Substrate-product pairs]
NADPH / NADP+ (RC00001)
D-Mannose 6-phosphate / D-Mannitol 1-phosphate (RC00108)

Name of this reaction: D-mannitol-1-phosphate:NADP+ 6-oxidoreductase
KEGG reaction R01817

[Enzymes]
mannose-6-phosphate 6-reductase (EC 1.1.1.224)

[Cross-references]
RHEA: 14928
